Caption: Black arrows carbon flux of xylose and glucose derived from hydrolysate of barley straw. Overexpressed genes to improve succinate production are presented in blue. XU, Xylulose; XY5P, xylulose 5-phosphate; G6P, Glucose 6-phosphate; F6P, Fructose 6-phosphate; G3P, Glyceraldehyde 3-phosphate; PEP, Phosphoenolpyruvate; OAA, oxaloacetate; PCK, Phosphoenol carboxykinase; MDH, malate dehydrogenase; FUM, fumarase
Paper: Production of Succinic Acid by Metabolically Engineered Actinobacillus succinogenes from Lignocellulosic Hydrolysate Derived from Barley Straw. Bo-Kyung Kim, et al. J Microbiol Biotechnol. 2024 Dec 28;34(12). PMC11729488, F1
Pathway figure: Metabolic pathway of succinate production from hydrolysate of barley straw by engineered A. succinogenes
